Organism: Homo sapiens
Source: CancerGeneCensus, tumour types somatic

Members (8):
CD74, EML4, EZR, LRIG3, NKX2-1, NRG1, SDC4, SLC34A2

Category: NSCLC